SNORA71E (Homo sapiens): relations recorded in Comparative Toxicogenomics Database

SNORA71E is affected by Arsenic [PMID 25304211]; benzo[a]pyrene [PMID 27901495].